EC 2.5.1.42: geranylgeranylglycerol-phosphate geranylgeranyltransferase (BRENDA)
Reaction: geranylgeranyl diphosphate + 3-(O-geranylgeranyl)-sn-glycerol 1-phosphate = diphosphate + 2,3-bis-(O-geranylgeranyl)-sn-glycerol 1-phosphate
Class: Transferases > Transferring alkyl or aryl groups, other than methyl groups > Transferring alkyl or aryl groups, other than methyl groups (only sub-subclass identified to date)
Synonyms: (S)-2,3-di-O-geranylgeranylglyceryl phosphate synthase, DGGGP synthase, DGGGPS, geranylgeranyltransferase II, geranylgeranyltransferase, geranylgeranyloxyglycerol phosphate, UbiA-2 protein
BRENDA pathways: lipid metabolism
KEGG pathways: Biosynthesis of secondary metabolites; Glycerophospholipid metabolism
MetaCyc pathways: C20,20 CDP-archaeol biosynthesis

Zhang, D.L.; Daniels, L.; Poulter, C.D. Biosynthesis of archaebacterial membranes. Formation of isoprene ethers by a prenyl transfer reaction (1990), J. Am. Chem. Soc., 112, 1264-1265.
Organisms: Methanothermobacter thermautotrophicus, Methanothermobacter thermautotrophicus Marburg / DSM 2133
Natural substrates and products: probably involved in the biosynthesis of membrane lipids in archaebacteriae [Methanothermobacter thermautotrophicus, Methanothermobacter thermautotrophicus Marburg / DSM 2133]
Substrates and products: geranylgeranyl diphosphate + (S)-3-O-(geranylgeranyl)glycerol 1-phosphate -> diphosphate + 2,3-bis-O-(geranylgeranyl)glycerol 1-phosphate [Methanothermobacter thermautotrophicus, Methanothermobacter thermautotrophicus Marburg / DSM 2133]
Localisation: membrane [Methanothermobacter thermautotrophicus]
Source tissue: cell culture (from an early stationary stage cell culture) [Methanothermobacter thermautotrophicus]

Morii, H.; Nishihara, M.; Koga, Y. CTP:2,3-di-O-geranylgeranyl-sn-glycero-1-phosphate cytidyltransferase in the methanogenic archaeon Methanothermobacter thermoautotrophicus (2000), J. Biol. Chem., 275, 36568-36574.
Organisms: Methanothermobacter thermautotrophicus
Function: physiological function (the enzyme carries out the second prenyltransfer reaction involved in the formation of polar membrane lipids in archaea)

Hemmi, H.; Shibuya, K.; Takahashi, Y.; Nakayama, T.; Nishino, T. (S)-2,3-Di-O-geranylgeranylglyceryl phosphate synthase from the thermoacidophilic archaeon Sulfolobus solfataricus. Molecular cloning and characterization of a membrane-intrinsic prenyltransferase involved in the biosynthesis of archaeal ether-linked membrane lipids (2004), J. Biol. Chem., 279, 50197-50203.
Organisms: Saccharolobus solfataricus
Protein: ubiA-2 (Q9UWY6)
Natural substrates and products: geranylgeranyl diphosphate + 3-(O-geranylgeranyl)-sn-glycerol 1-phosphate -> diphosphate + 2,3-bis-(O-geranylgeranyl)-sn-glycerol 1-phosphate (the enzyme carries out the second prenyltransfer reaction involved in the formation of polar membrane lipids in archaea)
Substrates and products: geranylgeranyl diphosphate + 3-(O-geranylgeranyl)-sn-glycerol 1-phosphate -> diphosphate + 2,3-bis-(O-geranylgeranyl)-sn-glycerol 1-phosphate; 4-hydroxybenzoate, 1,4-dihydroxy 2-naphthoate, homogentisate, and alpha-glycerophosphate cannot act as prenyl acceptor substrates
Metals and ions: Ca2+ (divalent metal ion required, optimal activity with 10 mM Mg2+. 40% of maximal activity is obtrained with 10 mM Ca2+. 1 mM Ca2+ hardly activates); Mg2+ (requirement of a divalent metal ion for activity. 1 mM Mg2+ gives 40% of the activity with 10 mM Mg2+); Mn2+ (divalent metal ion required, optimal activity with 10 mM Mg2+. 10 mM Mn2+ leads to severely decreased activity); Zn2+ (divalent metal ion required, optimal activity with 10 mM Mg2+. 10 mM Zn2+ leads to severely decreased activity. 1 mM Zn2+ hardly activates)
Function: physiological function (the enzyme carries out the second prenyltransfer reaction involved in the formation of polar membrane lipids in archaea)
Localisation: membrane (integral membrane protein)
Subunits: x * 28000, SDS-PAGE
Molecular weight: 28000 Da (x * 28000, SDS-PAGE)
pH optimum: 6
Cloning: expression in Escherichia coli with a hexameric histidine tag
Names used: (S)-2,3-di-O-geranylgeranylglyceryl phosphate synthase; DGGGP synthase; DGGGPS; UbiA-2 protein